Relations of Homo sapiens ACAT2 in Recon X, through Pathway Commons
The pairs below are inferred automatically from reactions and complexes. Any citations are for those, not for the pair itself.

ACAT2 catalyses a step that follows the step catalysed by AACS [PMID 10843999, 12623130, 15733928]; AANAT [PMID 8661026, 10722724, 13084583, 15733928]; ACAA1 [PMID 1679347, 3821403, 6766863, 7487879, 7649996, 7775433 and 29 more]; ACLY [PMID 1371749, 2295639, 7911016, 9380443, 15733928, 22102020 and 6 more]; ACOT12 [PMID 238571, 2901103, 10843999, 14086739]; ACOT6 [PMID 9153233, 10092594, 10578051, 10817395, 10944470, 11013297 and 4 more]; ACOX1 [PMID 3821403, 7876265, 9827430, 10709653, 11108725, 11124748 and 9 more]; ACOX3 [PMID 1679347, 7487879, 8188243, 11108725, 11591435, 12814641 and 1 more]; ACP2 [PMID 3741411, 6884990, 10884298, 12239217, 12543708, 15026425]; ACP3 [PMID 3741411, 6884990, 10884298, 12239217, 12543708, 15026425]; ACP5 [PMID 3741411, 6884990, 10884298, 12239217, 12543708, 15026425]; ACP6 [PMID 3741411, 6884990, 10884298, 12239217, 12543708, 15026425]; ACSL1 [PMID 8584017, 9784915, 10479480, 15292367]; ACSL3 [PMID 8584017, 9784915, 10479480, 15292367]; ACSL4 [PMID 8584017, 9784915, 10479480, 15292367]; ACSL5 [PMID 8584017, 9784915, 10479480]; ACSS2 [PMID 7911016, 9380443, 10843999, 12623130, 15733928]; AGPAT1 [PMID 838734, 15733928]; AGPAT2 [PMID 15733928]; AGPAT4 [PMID 15733928]; AGPAT5 [PMID 15733928]; ALDH1A3 [PMID 6884990, 12810727]; ALDH3A1 [PMID 6884990, 12810727, 15733928]; ALDH3B1 [PMID 6884990, 12810727, 15733928]; ALDH3B2 [PMID 6884990, 12810727, 15733928].
ACAT2 catalyses a step that follows the step catalysed by ALPG [PMID 3741411, 6884990, 10884298, 12239217, 12543708, 15026425]; ALPI [PMID 3741411, 6884990, 10884298, 12239217, 12543708, 15026425]; ALPL [PMID 3741411, 6884990, 10884298, 12239217, 12543708, 15026425]; ALPP [PMID 3741411, 6884990, 10884298, 12239217, 12543708, 15026425]; BAAT [PMID 9153233, 10092594, 10578051, 10817395, 10884298, 10944470 and 7 more]; CFAP410 [PMID 1735445, 1988962, 2355017, 6361812, 7892212, 8584017]; CHAT [PMID 10861222, 15733928]; COASY [PMID 11923312, 15733928]; CPT1A [PMID 44, 1988962, 3955080, 7551818, 7977144, 8214594 and 32 more]; CPT1B [PMID 44, 1988962, 3955080, 7551818, 7977144, 8214594 and 32 more]; CPT1C [PMID 44, 1988962, 3955080, 7551818, 7977144, 8214594 and 31 more]; CPT2 [PMID 44, 1528846, 1988962, 3955080, 7551818, 7977144 and 32 more]; CRAT [PMID 3759988, 7829107, 8584017, 11108725, 11257506, 12526798 and 1 more]; DGAT1 [PMID 11481335, 15733928]; DGAT2 [PMID 11481335, 15733928]; EHHADH [PMID 1679347, 7487879, 8188243, 11108725, 11591435, 12814641 and 1 more]; ELOVL1 [PMID 8584017, 10970790, 15733928, 23689133]; ELOVL4 [PMID 11138005, 15189125, 15733928, 18329855]; ENPP1 [PMID 3741411, 6884990, 10884298, 12239217, 12543708, 15026425]; FASN [PMID 2669958, 7567999, 11756679, 15507492, 15733928]; GNPAT [PMID 9459311, 9536089, 15733928]; GNPNAT1 [PMID 15733928]; GPAT4 [PMID 15733928]; GPD2 [PMID 1924964, 2009071, 2884217, 7341659, 10843999]; HIBCH [PMID 8824301, 13457352, 15733928].
ACAT2 catalyses a step that follows the step catalysed by HMGCL [PMID 8027038, 11108725, 11111079, 15733928]; HMGCR [PMID 2991281, 6833883, 8584017, 10698924, 15733928, 17015489 and 1 more]; HMGCS1 [PMID 1358203, 7913309, 15733928]; HMGCS2 [PMID 1358203, 7893153, 15733928]; HSD17B4 [PMID 1679347, 3821403, 7487879, 7876265, 8188243, 9827430 and 16 more]; IDH1 [PMID 1735445, 1988962, 2355017, 6361812, 7892212, 8584017]; IDH2 [PMID 1735445, 1988962, 2355017, 6361812, 7892212, 8584017]; LEFTY1 [PMID 438652, 6173037, 10749848, 10884298, 15026425]; MARK1 [PMID 1735445, 1988962, 2355017, 6361812, 7892212, 8584017]; MLYCD [PMID 10455107, 11108725, 12123667, 12955715, 15733928]; MOGAT1 [PMID 15733928]; MOGAT2 [PMID 15733928]; NME1 [PMID 1735445, 1988962, 2355017, 6361812, 7892212, 8584017]; NME1-NME2 [PMID 1735445, 1988962, 2355017, 6361812, 7892212, 8584017]; NME2 [PMID 1735445, 1988962, 2355017, 6361812, 7892212, 8584017]; NME3 [PMID 1735445, 1988962, 2355017, 6361812, 7892212, 8584017]; NME4 [PMID 1735445, 1988962, 2355017, 6361812, 7892212, 8584017]; NME5 [PMID 1735445, 1988962, 2355017, 6361812, 7892212, 8584017]; NME6 [PMID 1735445, 1988962, 2355017, 6361812, 7892212, 8584017]; NME7 [PMID 1735445, 1988962, 2355017, 6361812, 7892212, 8584017]; NUDT12 [PMID 3741411, 6884990, 10884298, 12239217, 12543708, 15026425]; PFKL [PMID 1735445, 1988962, 2355017, 6361812, 7892212, 8584017]; PFKM [PMID 1735445, 1988962, 2355017, 6361812, 7892212, 8584017]; PFKP [PMID 1735445, 1988962, 2355017, 6361812, 7892212, 8584017]; PGAP1 [PMID 8584017, 14734546].
ACAT2 catalyses a step that follows the step catalysed by PIGW [PMID 14517336]; PKLR [PMID 1735445, 1988962, 2355017, 6361812, 7892212, 8584017]; PKM [PMID 1735445, 1988962, 2355017, 6361812, 7892212, 8584017]; PPCDC [PMID 438652, 6173037, 8584017, 10749848, 10884298, 15026425]; PYCR1 [PMID 438652, 6173037, 10749848, 10884298, 15026425]; PYCR2 [PMID 438652, 6173037, 10749848, 10884298, 15026425]; PYCR3 [PMID 438652, 6173037, 10749848, 10884298, 15026425]; SAT1 [PMID 7873553, 12803540, 15733928]; SAT2 [PMID 12803540, 15733928]; SGPL1 [PMID 8584017, 11018465, 14570870]; SLC25A16 [PMID 14598172]; SLC27A2 [PMID 8584017, 9784915, 10479480]; SLC27A5 [PMID 6639941, 8584017]; SLC33A1 [PMID 12739170]; SOAT1 [PMID 8407899, 8584017, 9020103, 9857049, 15733928, 15850387]; SOAT2 [PMID 9756920, 15733928]; SPTLC1 [PMID 9363775, 15733928]; SPTLC2 [PMID 9363775, 15733928]; TUBA8 [PMID 3821403, 7876265, 9827430, 10709653, 11108725, 11124748 and 10 more].
ACAT2 catalyses a step that precedes the step catalysed by AACS [PMID 7061490, 7911016, 9380443, 10843999, 12623130, 15733928 and 2 more]; AANAT [PMID 8661026, 10722724, 13084583, 15733928]; ACAA1 [PMID 1679347, 3821403, 6766863, 7487879, 7649996, 7775433 and 29 more]; ACACA [PMID 15733928, 20952656]; ACACB [PMID 15733928, 20952656]; ACLY [PMID 1371749, 2295639, 7911016, 9380443, 15733928, 22102020 and 6 more]; ACOT12 [PMID 238571, 2901103, 6109001, 10843999, 14086739, 15733928 and 2 more]; ACOT4 [PMID 9153233, 10092594, 10578051, 10817395, 10944470, 11013297 and 5 more]; ACOT6 [PMID 9153233, 10092594, 10578051, 10817395, 10944470, 11013297 and 4 more]; ACOT8 [PMID 1121274, 3746130, 6378901, 9153233, 10092594, 10578051 and 9 more]; ACOX1 [PMID 3821403, 7876265, 9827430, 10709653, 11108725, 11124748 and 9 more]; ACOX3 [PMID 1679347, 7487879, 8188243, 11108725, 11591435, 12814641 and 1 more]; ACP2 [PMID 3741411, 6884990, 10884298, 12239217, 12543708, 15026425]; ACP3 [PMID 3741411, 6884990, 10884298, 12239217, 12543708, 15026425]; ACP5 [PMID 3741411, 6884990, 10884298, 12239217, 12543708, 15026425]; ACP6 [PMID 3741411, 6884990, 10884298, 12239217, 12543708, 15026425]; ACSBG2 [PMID 7911016, 9380443, 10954726, 12975357, 15733928, 16371355 and 2 more]; ACSL1 [PMID 1531127, 7911016, 8584017, 9380443, 9784915, 10479480 and 10 more]; ACSL3 [PMID 1531127, 7911016, 8584017, 9380443, 9784915, 10479480 and 14 more]; ACSL4 [PMID 7911016, 8584017, 9380443, 9784915, 10479480, 10675551 and 9 more]; ACSL5 [PMID 1531127, 7911016, 8584017, 9380443, 9784915, 10479480 and 8 more]; ACSS2 [PMID 7911016, 9380443, 10843999, 12623130, 15733928]; ALDH1A3 [PMID 6884990, 12810727]; ALDH3A1 [PMID 6884990, 12810727]; ALDH3B1 [PMID 6884990, 12810727].
ACAT2 catalyses a step that precedes the step catalysed by ALDH3B2 [PMID 6884990, 12810727]; ALDOB [PMID 1735445, 1988962, 2355017, 6361812, 7892212, 11108725]; ALDOC [PMID 1735445, 1988962, 2355017, 6361812, 7892212, 11108725]; ALPG [PMID 3741411, 6884990, 10884298, 12239217, 12543708, 15026425]; ALPI [PMID 3741411, 6884990, 10884298, 12239217, 12543708, 15026425]; ALPL [PMID 3741411, 6884990, 10884298, 12239217, 12543708, 15026425]; ALPP [PMID 3741411, 6884990, 10884298, 12239217, 12543708, 15026425]; BAAT [PMID 9153233, 10092594, 10578051, 10817395, 10884298, 10944470 and 7 more]; CHAT [PMID 10861222, 15733928]; CPT1A [PMID 44, 3955080, 7551818, 7977144, 8214594, 8491807 and 30 more]; CPT1B [PMID 44, 3955080, 7551818, 7977144, 8214594, 8491807 and 30 more]; CPT1C [PMID 44, 3955080, 7551818, 7977144, 8214594, 8491807 and 29 more]; CPT2 [PMID 44, 1528846, 3955080, 7551818, 7977144, 8214594 and 30 more]; CRAT [PMID 7654220, 7829107, 11108725, 12526798, 15464416, 15733928]; CROT [PMID 2005, 7829107, 11108725, 11356164, 15060085, 15464416 and 1 more]; EHHADH [PMID 1679347, 7487879, 8188243, 11108725, 11591435, 12814641 and 1 more]; ENPP1 [PMID 3741411, 6884990, 10884298, 12239217, 12543708, 15026425]; FASN [PMID 2669958, 11756679, 15507492]; GLYCTK [PMID 4561013, 12815048]; GNPNAT1 [PMID 15733928]; GPD2 [PMID 1924964, 2009071, 2884217, 7341659, 10843999]; HMGCS1 [PMID 1358203, 7911016, 7913309, 9380443, 15733928]; HMGCS2 [PMID 1358203, 7893153, 15733928]; HSD17B4 [PMID 1679347, 3821403, 7487879, 7876265, 8188243, 9827430 and 18 more]; IDH1 [PMID 1735445, 1988962, 2355017, 6361812, 7892212].
ACAT2 catalyses a step that precedes the step catalysed by IDH2 [PMID 1735445, 1988962, 2355017, 6361812, 7892212]; LEFTY1 [PMID 438652, 6173037, 10749848, 10884298, 15026425]; NUDT12 [PMID 3741411, 6884990, 10884298, 12239217, 12543708, 15026425]; PPCDC [PMID 438652, 6173037, 8584017, 10749848, 10884298, 15026425]; PYCR1 [PMID 438652, 6173037, 10749848, 10884298, 15026425]; PYCR2 [PMID 438652, 6173037, 10749848, 10884298, 15026425]; PYCR3 [PMID 438652, 6173037, 10749848, 10884298, 15026425]; SAT1 [PMID 7873553, 12803540, 15733928]; SAT2 [PMID 12803540, 15733928]; SCP2 [PMID 1703300, 10706581, 11108725, 15733928]; SLC25A16 [PMID 7911016, 9380443, 11158296, 14598172, 17242360, 32234503]; SLC27A2 [PMID 7911016, 8584017, 9380443, 9784915, 10198260, 10479480 and 15 more]; SLC27A3 [PMID 16357361, 16868315, 17495600, 17901542]; SLC27A4 [PMID 9, 2009, 10518211, 12856180, 15653672, 15733928 and 5 more]; SLC27A5 [PMID 6639941, 7911016, 8584017, 9380443, 10479480, 10749848 and 6 more]; SLC27A6 [PMID 16357361, 16868315, 17495600, 17901542]; SLC33A1 [PMID 12739170, 15733928]; TUBA8 [PMID 3821403, 7876265, 9827430, 10319576, 10709653, 11108725 and 12 more].
ACAT2 controls consumption of acetoacetyl-CoA(4-) [PMID 15733928]; acetyl-CoA(4-) [PMID 7911016, 9380443, 11108725, 15733928]; coenzyme A(4-) [PMID 8584017, 15733928]; hexadecanoic acid [PMID 8584017].
ACAT2 controls production of acetoacetyl-CoA(4-) [PMID 7911016, 9380443, 11108725, 15733928]; acetyl-CoA(4-) [PMID 15733928]; adenosine 5'-monophosphate [PMID 8584017]; coenzyme A(4-) [PMID 7911016, 9380443, 11108725, 15733928]; palmitoyl-CoA(4-) [PMID 8584017].